EC 3.4.24.21: astacin (BRENDA) (part 3 of 3)
Reaction: Hydrolysis of peptide bonds in substrates containing five or additional information amino acids, preferentially with Ala in P1', and Pro in P2'

pH optimum:
- pI: 3.5 (native astacin), pI: 4.8 (urea-denatured astacin); Astacus astacus [Stöcker 1995]
- pI: 4; Astacus astacus, Astacus leptodactylus, Carcinus maenas [Krauhs 1982, Zwilling 1981]
- 6 (Ala-Ala-Ala 4-nitroanilide); Astacus astacus [Stöcker 1995]
- 7.5; Steinernema carpocapsae [Jing 2010]
- 7.5 (assay at); Sus scrofa, Homo sapiens [Tsuchiya 2011, Schneppenheim 2017]
- 8; Astacus astacus, Astacus leptodactylus, Carcinus maenas [Zwilling 1981]
- 8 (assay at); Brugia malayi, Caenorhabditis elegans, Haemonchus contortus, Teladorsagia circumcincta [Stepek 2010, Stepek 2015]
- 8 (succinyl-Ala-Ala-Ala 4-nitroanilide); Astacus astacus [Stöcker 1995]

pH range:
- 8-8.5; Paralithodes camtschaticus [Semenova 2006]

Temperature optimum:
- 20 °C (assay at); Astacus astacus [Krauhs 1982]
- 25 °C (assay at); Astacus astacus, Brugia malayi, Caenorhabditis elegans, Haemonchus contortus [Stöcker 1988, Stöcker 1990, Gomis-Ruth 1994, Stöcker 1995, Stepek 2010]
- 30 °C (assay at); Astacus astacus [Wolz 1994]
- 37 °C; Steinernema carpocapsae [Jing 2010]
- 37 °C (assay at); Sus scrofa, Teladorsagia circumcincta, Caenorhabditis elegans, Haemonchus contortus, Homo sapiens [Tsuchiya 2011, Stepek 2015, Schneppenheim 2017]
- 45 °C; Paralithodes camtschaticus [Semenova 2006]

pH stability:
- 4 (below, precipitation); Astacus astacus [Stöcker 1995]
- 4 (below, rapid and irreversible inactivation); Astacus astacus, Astacus leptodactylus, Carcinus maenas [Krauhs 1982, Zwilling 1981]
- 8 (resistant to self-degradation for several days at 30°C); Astacus astacus, Astacus leptodactylus, Carcinus maenas [Zwilling 1981]

Thermal stability:
- 30 °C (resistant to self-degradation for several days at pH 8); Astacus astacus, Astacus leptodactylus, Carcinus maenas [Zwilling 1981]

Stability:
- Remarkably stable against proteolytic digestion and autolysis; Astacus astacus [Stöcker 1995]
- Soluble at concentrations of at least up to 20 mg/ml; Astacus astacus [Stöcker 1995]
- Very resistant to self-degradation even upon prolonged incubation for several days; Astacus astacus [Krauhs 1982]

Storage:
- 4°C, apoenzyme, at least 1 month; Astacus astacus [Stöcker 1988]

Crystal structure:
- astacin structure compared to those of thermolysin and adamalysin II; Astacus astacus [Bode 1993]
- Astacus astacus; Astacus astacus [Bode 1992, Gomis-Ruth 1993, St๖cker 1993, Gomis-Ruth 1994, Stöcker 1995, Bode 1993]
- crystal structure analysis, PDB ID 3LQ0; Astacus astacus [Gomis-Rueth 2012, Chen 2012]
- proastacin is crystallized by the sitting drop vapor diffusion method, using 20% (w/v) polyethylene glycol 8000, 0.1 M (NH4)2SO4, 0.01 M MgCl2, 0.05 M MES, pH 5.6; Astacus astacus [Guevara 2010]
- X-ray crystallography; Astacus astacus [Gomis-Ruth 1993]
- X-ray crystallography of Cu(II)-astacin, Co(II)-astacin and Ni(II)-astacin; Astacus astacus [Gomis-Ruth 1994]

Cloning:
- astacins genomic organization, phylogenetic analysis; Schmidtea mediterranea [Isolani 2018]
- astacins genomic organization, phylogenetic analysis, enzyme expression analysis during regeneration, overview; Schmidtea mediterranea [Isolani 2018]
- astacins genomic organization, phylogenetic analysis, enzyme expression analysis in tissues and during regeneration; Schmidtea mediterranea [Isolani 2018]
- cDNA reverse-transcribed from midgut-gland mRNA, cloned into pET3a vector and used to transform Escherichia coli BL21(DE3); Astacus astacus [Reyda 1999]
- expressed in Escherichia coli BL21(DE3) cells; Astacus astacus [Guevara 2010]
- expression in Hi5 cell; Limulus polyphemus [Becker-Pauly 2009]
- gene Ace-mtp-2, DNA and amino acid seuence determination and analysis, recombinant expression in Escherichia coli strains BL21 and Rosetta and Pichia pastoris strain X33; Ancylostoma ceylanicum [Baska 2013]
- gene BMP1, sequence comparison with meprin A (EC 3.4.24.18) and meprin B (EC 3.4.24.63) of the astacin enzyme family; Homo sapiens [Sarkar 2015]
- gene dpy-31, DNA and amino acid sequence determination and analysis, sequence comparisons, phylogenetic analysis; Teladorsagia circumcincta, Caenorhabditis elegans, Haemonchus contortus [Stepek 2015]
- gene xh2, DNA and amino acid sequence determination and analysis, sequence comparison, expression analysis; Xenopus laevis [Hong 2014]
- recombinantly expressed as a His-tagged fusion in Escherichia coli; Brugia malayi, Haemonchus contortus [Stepek 2010]
- recombinantly expressed in Escherichia coli; Steinernema carpocapsae [Jing 2010]
- sequence comparisons and phylogenetic tree, recombinant expression of SUMO-His6-tagged enzyme in Escherichia coli strain SHuffle T7 Express LysY; Loxosceles intermedia [Morgon 2016]

Purification:
- multiple immunologically identical forms; Astacus astacus [Stöcker 1995]
- proastacin is purified by Ni-NTA column chromatography and HEMA-Bio gel filtration; Astacus astacus [Guevara 2010]
- recombinant astacin; Astacus astacus [Reyda 1999]
- recombinant SUMO-His6-tagged enzyme from Escherichia coli strain SHuffle T7 Express LysY by nickel affinity chromatography; Loxosceles intermedia [Morgon 2016]
- two closely related forms of slightly different electrophoretic mobility; Astacus astacus [Krauhs 1982, Zwilling 1981]
- using Ni-NTA chromatography; Brugia malayi, Haemonchus contortus [Stepek 2010]

Names used:
- formerly termed nephrosin; Cyprinus carpio [Gomis-Rueth 2012]
- Ace-MTP-2; Ancylostoma ceylanicum [Baska 2013]
- Ancylostoma ceylanicum metalloprotease 2; Ancylostoma ceylanicum [Baska 2013]
- Ast1; Schmidtea mediterranea [Isolani 2018]
- Ast2; Schmidtea mediterranea [Isolani 2018]
- Ast3; Schmidtea mediterranea [Isolani 2018]
- Ast4; Schmidtea mediterranea [Isolani 2018]
- Ast5; Schmidtea mediterranea [Isolani 2018]
- Ast6; Schmidtea mediterranea [Isolani 2018]
- Ast7; Schmidtea mediterranea [Isolani 2018]
- Ast9; Schmidtea mediterranea [Isolani 2018]
- astacin; Astacus astacus, Sus scrofa, Caenorhabditis elegans [Yiallouros 1998, Reyda 1999, Tsuchiya 2011, Stepek 2011]
- astacin metallopeptidases; Caenorhabditis elegans, Onchocerca volvulus, Cyprinus carpio, Trichinella spiralis, Astacus astacus [Gomis-Rueth 2012]
- astacin metalloprotease; Teladorsagia circumcincta, Caenorhabditis elegans, Haemonchus contortus [Stepek 2015]
- astacin-like metalloprotease; Ancylostoma ceylanicum, Loxosceles intermedia [Baska 2013, Morgon 2016]
- astacin-like metalloprotease toxin 3 (UniProt); Loxosceles intermedia [Morgon 2016]
- astacin-Like protease 3; Loxosceles intermedia [Morgon 2016]
- Astacus protease; Astacus astacus [Gomis-Rueth 2012]
- BMP-1; Sus scrofa, Homo sapiens [Tsuchiya 2011, Schneppenheim 2017, Sarkar 2015]
- bone morphogenetic protein 1; Homo sapiens [Schneppenheim 2017, Sarkar 2015]
- carp nephrosin; Cyprinus carpio [Hung 1997]
- crayfish small-molecule protease; Astacus astacus [Gomis-Rueth 2012]
- DPY-31; Brugia malayi, Caenorhabditis elegans, Haemonchus contortus, Teladorsagia circumcincta [Stepek 2010, Stepek 2015]
- LALP3; Loxosceles intermedia [Morgon 2016]
- LAST; Limulus polyphemus [Becker-Pauly 2009]
- LAST_MAM; Limulus polyphemus [Becker-Pauly 2009]
- MEP1A; Sus scrofa [Tsuchiya 2011]
- MEP1B; Sus scrofa [Tsuchiya 2011]
- NAS-35; Teladorsagia circumcincta, Caenorhabditis elegans, Haemonchus contortus [Stepek 2015]
- nas-36; Brugia malayi, Caenorhabditis elegans [Stepek 2011]
- nas-36 (nas-36 gene encodes a functionally conserved enzyme of the astacin metalloprotease family); Brugia malayi, Caenorhabditis elegans [Stepek 2011]
- nas-37; Caenorhabditis elegans [Stepek 2011]
- nas-37 (nas-37 gene encodes a functionally conserved enzyme of the astacin metalloprotease family); Caenorhabditis elegans [Stepek 2011]
- nephrosin; Cyprinus carpio [Hung 1997]
- Procollagen C-proteinase; Teladorsagia circumcincta, Caenorhabditis elegans, Haemonchus contortus [Stepek 2015]
- Sc-AST; Steinernema carpocapsae [Jing 2010]
- Smed-ast-1; Schmidtea mediterranea [Isolani 2018]
- Smed-ast-2; Schmidtea mediterranea [Isolani 2018]
- Smed-ast-3; Schmidtea mediterranea [Isolani 2018]
- Smed-ast-4; Schmidtea mediterranea [Isolani 2018]
- Smed-ast-5; Schmidtea mediterranea [Isolani 2018]
- Smed-ast-6; Schmidtea mediterranea [Isolani 2018]
- Smed-ast-7; Schmidtea mediterranea [Isolani 2018]
- Smed-ast-9; Schmidtea mediterranea [Isolani 2018]
- toxin 3; Loxosceles intermedia [Morgon 2016]
- Xhe2; Xenopus laevis [Hong 2014]

References:
[Wolz 1994] Wolz, R.L. A kinetic comparison of the homologous proteases astacin and meprin A (1994), Arch. Biochem. Biophys., 310, 144-151.
[Krauhs 1982] Krauhs, E.; Dörsam, H.; Little, M.; Zwilling, R.; Ponstingl, H. A protease from Astacus fluviatilis as an aid in protein sequencing (1982), Anal. Biochem., 119, 153-157.
[Stöcker 1988] Stöcker, W.; Wolz, R.L.; Zwilling, R.; Strydom, D.J.; Auld, D.S. Astacus protease, a zinc metalloenzyme (1988), Biochemistry, 27, 5026-5032.
[Stöcker 1990] Stöcker, W.; Ng, M.; Auld, D.S. Fluorescent oligopeptide substrates for kinetic characterization of the specificity of Astacus protease (1990), Biochemistry, 29, 10418-10425.
[Bode 1992] Bode, W.; Gomis-Ruth, F.X.; Huber, R.; Zwilling, R.; St๖cker, W. Structure of astacin and implications for activation of astacins and zinc-ligation of collagenases (1992), Nature, 358, 164-167.
[Gomis-Ruth 1993] Gomis-Ruth, F.X.; St๖cker, W.; Huber, R.; Zwilling, R.; Bode, W. Refined 1.8 A X-ray crystal structure of astacin, a zinc-endopeptidase from the crayfish Astacus astacus L. Structure determination, refinement, molecular structure and comparison with thermolysin (1993), J. Mol. Biol., 229, 945-968.
[St๖cker 1993] St๖cker, W.; Gomis-Ruth, F.X.; Bode, W.; Zwilling, R. Implications of the three-dimensional structure of astacin for the structure and function of the astacin family of zinc-endopeptidases (1993), Eur. J. Biochem., 214, 215-231.
[Gomis-Ruth 1994] Gomis-Ruth, F.X.; Grams, F.; Yiallouros, I.; Nar, H.; Kusthardt, U.; Zwilling, R.; Bode, W.; Stöcker, W. Crystal structures, spectroscopic features, and catalytic properties of cobalt(II), copper(II), nickel(II), and mercury(II) derivatives of the zinc endopeptidase astacin. A correlation of structure and proteolytic activity (1994), J. Biol. Chem., 269, 17111-17117.
[Stöcker 1995] Stöcker, W.; Zwilling, R. Astacin (1995), Methods Enzymol., 248, 305-325.
[Zwilling 1981] Zwilling, R.; Neurath, H. Invertebrate proteases (1981), Methods Enzymol., 80C, 633-664.
[Bode 1993] Bode, W.; Gomis-Ruth, F.X.; Stöckler, W. Astacins, serralysins, snake venom and matrix metalloproteinases exhibit identical zinc-binding environments (HEXXHXXGXXH and Met-turn) and topologies and should be grouped into a common family, the metzincins (1993), FEBS Lett., 331, 134-140.
[Yiallouros 1998] Yiallouros, I.; Vassiliou, S.; Yiotakis, A.; Zwilling, R.; Stoecker, W.; Dive, V. Phosphinic peptides, the first potent inhibitors of astacin, behave as extremely slow-binding inhibitors (1998), Biochem. J., 331, 375-379.
[Reyda 1999] Reyda, S.; Jacob, E.; Zwilling, R.; Stoecker, W. cDNA cloning, bacterial expression, in vitro renaturation and affinity purification of the zinc endopeptidase astacin (1999), Biochem. J., 344, 851-857.
[Hung 1997] Hung, C.H.; Huang, H.R.; Huang, C.J.; Huang, F.L.; Chang, G.D. Purification and cloning of carp nephrosin, a secreted zinc endopeptidase of the astacin family (1997), J. Biol. Chem., 272, 13772-13778.
[Semenova 2006] Semenova, S.A.; Rudenskaya, G.N.; Rebrikov, D.V.; Isaev, V.A. cDNA cloning, purification and properties of Paralithodes camtschatica metalloprotease (2006), Protein Pept. Lett., 13, 571-575.
[Becker-Pauly 2009] Becker-Pauly, C.; Bruns, B.C.; Damm, O.; Schuette, A.; Hammouti, K.; Burmester, T.; Stoecker, W. News from an ancient world: two novel astacin metalloproteases from the horseshoe crab (2009), J. Mol. Biol., 385, 236-248.
[Guevara 2010] Guevara, T.; Yiallouros, I.; Kappelhoff, R.; Bissdorf, S.; Stoecker, W.; Gomis-Rueth, F.X. Proenzyme structure and activation of astacin metallopeptidase (2010), J. Biol. Chem., 285, 13958-13965.
[Stepek 2010] Stepek, G.; McCormack, G.; Page, A. Collagen processing and cuticle formation is catalysed by the astacin metalloprotease DPY-31 in free-living and parasitic nematodes (2010), Int. J. Parasitol., 40, 533-542.
[Tsuchiya 2011] Tsuchiya, S.; Simmer, J.P.; Hu, J.C.; Richardson, A.S.; Yamakoshi, F.; Yamakoshi, Y. Astacin proteases cleave dentin sialophosphoprotein (Dspp) to generate dentin phosphoprotein (Dpp) (2011), J. Bone Miner. Res., 26, 220-228.
[Jing 2010] Jing, Y.; Toubarro, D.; Hao, Y.; Simoes, N. Cloning, characterisation and heterologous expression of an astacin metalloprotease, Sc-AST, from the entomoparasitic nematode Steinernema carpocapsae (2010), Mol. Biochem. Parasitol., 174, 101-108.
[Stepek 2011] Stepek, G.; McCormack, G.; Birnie, A.J.; Page, A.P. The astacin metalloprotease moulting enzyme NAS-36 is required for normal cuticle ecdysis in free-living and parasitic nematodes (2011), Parasitology, 138, 237-248.
[Gomis-Rueth 2012] Gomis-Rueth, F.X.; Trillo-Muyo, S.; Stoecker, W. Functional and structural insights into astacin metallopeptidases (2012), Biol. Chem., 393, 1027-1041.
[Baska 2013] Baska, P.; Wisniewski, M.; Krzyzowska, M.; Dlugosz, E.; Zygner, W.; Gorski, P.; Wedrychowicz, H. Molecular cloning and characterisation of in vitro immune response against astacin-like metalloprotease Ace-MTP-2 from Ancylostoma ceylanicum (2013), Exp. Parasitol., 133, 472-482.
[Hong 2014] Hong, C.S.; Saint-Jeannet, J.P. Xhe2 is a member of the astacin family of metalloproteases that promotes Xenopus hatching (2014), Genesis, 52, 946-951.
[Stepek 2015] Stepek, G.; McCormack, G.; Winter, A.D.; Page, A.P. A highly conserved, inhibitable astacin metalloprotease from Teladorsagia circumcincta is required for cuticle formation and nematode development (2015), Int. J. Parasitol., 45, 345-355.
[Chen 2012] Chen, S.L.; Li, Z.S.; Fang, W.H. Theoretical investigation of astacin proteolysis (2012), J. Inorg. Biochem., 111, 70-79.
[Morgon 2016] Morgon, A.; Belisario-Ferrari, M.; Trevisan-Silva, D.; Meissner, G.; Vuitika, L.; Marin, B.; Tashima, A.; Gremski, L.; Gremski, W.; Senff-Ribeiro, A.; Veiga, S.; Chaim, O. Expression and immunological cross-reactivity of LALP3, a novel astacin-like metalloprotease from brown spider (Loxosceles intermedia) venom (2016), Biochimie, 128-129, 8-19 .
[Schneppenheim 2017] Schneppenheim, J.; Scharfenberg, F.; Lucius, R.; Becker-Pauly, C.; Arnold, P. Meprin beta and BMP-1 are differentially regulated by CaCl2 (2017), Cell Calcium, 65, 8-13 .
[Sarkar 2015] Sarkar, I. To compare the active sites of a series of astacin family proteases by multiple sequence alignment and homology modelling methods (2015), Comput. Adv. Commun. Circ. Syst.: ICCACCS 2014, 335, 145-150 .
[Isolani 2018] Isolani, M.E.; Batistoni, R.; Ippolito, C.; Bianucci, A.M.; Marracci, S.; Rossi, L. Astacin gene family of metalloproteinases in planarians structural organization and tissue distribution (2018), Gene Expr. Patterns, 28, 77-86 .